Subunit: FABP1
Organism: Homo sapiens

Complexes listed under this subunit:
1. FABP1 x8 [PDB; PDB:7dzf, PDB:7dzi, PDB:7g1x, PDB:7g00, PDB:7dzj, PDB:6mp4, PDB:7dzh, PDB:7dzg]